Organism: Deinococcus geothermalis (strain DSM 11300 / CIP 105573 / AG-3a)

Sub-pathway: protein N(6)-(lipoyl)lysine from octanoyl-[acyl-carrier-protein]
Step 2 of 2: Lipoyl synthase, gene lipA (Dgeo_1742), UniProt Q1IXJ7, EC 2.8.1.8
  [[Fe-S] cluster scaffold protein carrying a second [4Fe-4S](2+) cluster] + N(6)-octanoyl-L-lysyl-[protein] + 2 oxidized [2Fe-2S]-[ferredoxin] + 2 S-adenosyl-L-methionine + 4 H(+) = [[Fe-S] cluster scaffold protein] + N(6)-[(R)-dihydrolipoyl]-L-lysyl-[protein] + 4 Fe(3+) + 2 hydrogen sulfide + 2 5'-deoxyadenosine + 2 L-methionine + 2 reduced [2Fe-2S]-[ferredoxin] [RHEA:16585]
  Cofactors: [4Fe-4S] cluster
  Location: Cytoplasm
  Function: Catalyzes the radical-mediated insertion of two sulfur atoms into the C-6 and C-8 positions of the octanoyl moiety bound to the lipoyl domains of lipoate-dependent enzymes, thereby converting the octanoylated domains into lipoylated derivatives.
  Evidence for the pathway: by sequence model

Pathway: protein lipoylation via endogenous pathway (protein modification) in Deinococcus geothermalis (strain DSM 11300 / CIP 105573 / AG-3a).
